An enzyme

Reaction:
succinyl-CoA + 3-oxoadipate = succinate + 3-oxoadipyl-CoA

Reactions in KEGG:
Succinyl-CoA + 3-Oxoadipate <=> Succinate + 3-Oxoadipyl-CoA (R02990)

Substrates:
succinyl-CoA; 3-oxoadipate

Products:
succinate; 3-oxoadipyl-CoA

Pathways:
Benzoate degradation (map00362)
Metabolic pathways (map01100)
Microbial metabolism in diverse environments (map01120)

Name of this enzyme: 3-oxoadipate CoA-transferase
EC 2.8.3.6
Class: Transferases > Transferring sulfur-containing groups > CoA-transferases
Systematic name: succinyl-CoA:3-oxoadipate CoA-transferase
Also called: 3-oxoadipate coenzyme A-transferase; 3-oxoadipate succinyl-CoA transferase

Comment:
The enzyme, often found in soil bacteria and fungi, is involved in the catabolism of a variety of aromatic compounds, including catechol and protocatechuate, which are degraded via 3-oxoadipate.

Orthologs:
3-oxoadipate CoA-transferase, alpha subunit (pcaI, K01031)
3-oxoadipate CoA-transferase, beta subunit (pcaJ, K01032)

History:
EC 2.8.3.6 created 1961

References:
KATAGIRI M and HAYAISHI O. Enzymatic degradation of beta-ketoadipic acid. J Biol Chem 226:439-48 (1957) PMID:13428776
Kaschabek SR et al. Degradation of aromatics and chloroaromatics by Pseudomonas sp. strain B13: purification and characterization of 3-oxoadipate:succinyl-coenzyme A (CoA) transferase and 3-oxoadipyl-CoA thiolase. J Bacteriol 184:207-15 (2002) PMID:11741862
Gobel M et al. Degradation of aromatics and chloroaromatics by Pseudomonas sp. strain B13: cloning, characterization, and analysis of sequences encoding 3-oxoadipate:succinyl-coenzyme A (CoA) transferase and 3-oxoadipyl-CoA thiolase. J Bacteriol 184:216-23 (2002) PMID:11741863
